Ca_Oscill.ode (SBML model, repository matthiaskoenig/sbmlutils)

XPP model
This model was converted from XPP ode format to SBML using sbmlutils-0.1.5a6.
% Signal-induced Ca(2+) oscillations % Dupont G, Berridge MJ, Goldbeter A. Signal-induced Ca(2+) oscillations: properties of a model based % on Ca(2+)-induced Ca(2+) release. Cell calcium 1991;12:73-85 % The result was shown on Figure 4A in the paper.
init z=0.1, y=1.4
par v0=1.0, v1=7.3, VM2=65, VM3=500, KR=2, KA=0.9, K2=1, kf=1, k=10, n=2, m=2, p=4 par tstim=4.0 beta=if(t<tstim)then(0)else(0.7671*exp(-0.2*(t-tstim)))
v2 = VM2 * z^n / (K2^n + z^n) v3 = VM3 * (y^m/(KR^m + y^m)) *(z^p/(KA^p + z^p))
z' = v0 + v1*beta -v2 + v3 + kf*y - k*z y' = v2 -v3 - kf*y
aux b=beta
% Numerical and plotting parameters for xpp @ meth=Euler, dt=.005, total=20 @ yp=z, yhi=1.6, ylo=-0.0, xlo=0, xhi=20, bound=100 done
This file has been produced by sbmlutils.
Copyright © 2017 Matthias Koenig
Redistribution and use of any part of this model, with or without modification, are permitted provided that the following conditions are met:
Redistributions of this SBML file must retain the above copyright notice, this list of conditions and the following disclaimer.
Redistributions in a different form must reproduce the above copyright notice, this list of conditions and the following disclaimer in the documentation and/or other materials provided with the distribution.


Rules and equations
- d(z)/dt = v0 + v1 * beta - v2 + v3 + kf * y - k * z
- d(y)/dt = v2 - v3 - kf * y
- beta = 
- v2 = VM2 * z^n / (K2^n + z^n)
- v3 = VM3 * y^m / (KR^m + y^m) * z^p / (KA^p + z^p)
- b = beta

Functions
- max(x, y) = {x if x > y; otherwise y}
- min(x, y) = {x if x < y; otherwise y}
- heav(x) = {0 if x < 0; 1 if x > 0}

Parameters
z = 0.1; y = 1.4; v0 = 1; v1 = 7.3; VM2 = 65; VM3 = 500; KR = 2; KA = 0.9; K2 = 1; kf = 1; k = 10; n = 2
m = 2; p = 4; tstim = 4